MNXR171513: reaction in the MetaNetX namespace

Reaction: 2 UTP (MNXM1101474) = 2 diphosphate (MNXM11) + c-di-UMP (MNXM747360)
Mass and charge balanced.
Compounds:
- UTP (MNXM1101474; chebi:46398), C9H11N2O15P3, charge -4, SMILES O=C1C=CN([C@@H]2O[C@H](COP(=O)([O-])OP(=O)([O-])OP(=O)([O-])[O-])[C@@H](O)[C@H]2O)C(=O)N1
- diphosphate (MNXM11; chebi:33019), HO7P2, charge -3, SMILES [H]OP(=O)([O-])OP(=O)([O-])[O-]
- c-di-UMP (MNXM747360; chebi:143807), C18H20N4O16P2, charge -2, SMILES O=C1C=CN([C@@H]2O[C@@H]3COP(=O)([O-])O[C@H]4[C@@H](O)[C@H](N5C=CC(=O)NC5=O)O[C@@H]4COP(=O)([O-])O[C@H]3[C@H]2O)C(=O)N1

The same reaction in each source database:
- Rhea 60480: 2 UTP = c-di-UMP + 2 diphosphate
